Pathway figure: Structuring protein interactions around familiar canonical pathways provides intuitive visualizations
Paper: Visual integration of quantitative proteomic data, pathways and protein interactions. Radu Jianu, et al. IEEE Trans Vis Comput Graph. ;16(4):609-620. PMC2872116, F2
Automatic matches of the figure's words to Homo sapiens gene names (unchecked): LCK, RAN, NPAT, REL

Caption: Structuring protein interactions around familiar canonical pathways provides intuitive visualizations. A canonical signaling pathway representation (top) can be imported into the system in two ways: on the lower left the pathway image itself is loaded into the system and preprocessed by circling proteins and drawing over interactions; the pathway features are then inferred from the user strokes and image features and shown here in black; or, on the lower right, protein and interaction icons are placed and dragged on an empty canvas to create a new pathway model. After positional assignment of each protein, the software aids in associating interaction database accession numbers to each of the newly defined canonical pathway proteins.
